Pathway figure: KEGG pathway (pathways in cancer) analysis with predicated target genes from all selected differentially expressed miRNAs
Paper: Oncomirs miRNA-221/222 and Tumor Suppressors miRNA-199a/195 Are Crucial miRNAs in Liver Cancer: A Systematic Analysis. Yanhu Li, et al. Dig Dis Sci. 2016;61(8):2315-2327. PMC4943968, Fig. 5
Candidate Homo sapiens genes, from OCR of the figure and alias matching: SMC3, E2F4, SMAD2, SMAD3, SMAD4, MDM2, SKP2, CDC20, BUB3, BUB1, PCNA, CDK7, CDK2, MYT1, CDC45, CDH1, ORC1, ORC2, ORC3, ORC5

Caption: KEGG pathway (pathways in cancer) analysis with predicated target genes from all selected differentially expressed miRNAs. These pathways in cancer are a combination of many different but relevant pathways, such as MAPK signaling pathway, mTOR signaling pathway, and apoptosis signaling pathway. Green boxes with red star represent the potential genes targeted by selected miRNAs
